Physiological functions and pathological consequences of the loss of Pink1/parkin
Insights into PINK1/Parkin function and dysfunction from Drosophila models. Seoyoung Park, et al. Biochem J. 2025 Dec;483(1). PMC12794344, F2

Overview of recent advances in Drosophila research on Pink1/parkin function, as discussed in this review. Top: Pink1/parkin play a crucial role in multiple mitochondrial quality control (MQC) processes. In Drosophila, as in humans, Pink1 phosphorylates both ubiquitin and parkin, promoting parkin-dependent ubiquitination of several outer mitochondrial membrane (OMM) proteins, including Cisd, leading to subsequent mitophagy. Recent work in Drosophila and other models has highlighted key regulatory factors influencing this pathway: USP30, which counteracts parkin activity through deubiquitination; ntc, which enhances basal mitochondrial ubiquitination; and the TCA cycle metabolite, fumarate has been implicated in mitophagy inhibition, although its precise mechanism in Drosophila remains unclear. Beyond mitophagy, Pink1/parkin regulate mitochondrial dynamics through Pink1-mediated phosphorylation of the mitochondrial fission factor Drp1 and contribute to the maintenance of mtDNA integrity by limiting mutation load via an autophagy-dependent pathway. Bottom: Loss of Pink1/parkin disrupts MQC, leading to the activation of multiple downstream pathways linked in PD pathogenesis. Defective MQC promotes the release of mitochondria damaged-associated molecular patterns (mtDAMPs) that trigger inflammatory responses, although the specific mtDAMP species and innate immune signaling pathway(s) involved in Drosophila remain to be defined. In parallel, Pink1/parkin deficiency perturbs mitochondrial Ca2+ handling via the MCU and NCLX, a defect thought to be further exacerbated by age-dependent accumulation of the parkin substrate, Cisd, by impacting ER Ca2+ flux and inhibiting mitophagy. Additional consequences of MQC disruption may include altered fumarate levels and increased mtDNA mutation load, although these potential effects require further investigation

Automatic matches of the figure's words to Drosophila melanogaster gene names (unchecked): Drp1, ntc, Pink1, omm, Usp30, MCU, pain
Automatic matches of the figure's words to Homo sapiens gene names (unchecked): PINK1, USP30, MCU
